Regulon: speF regulon
Species: Agrobacterium tumefaciens str. C58 (Cereon)
Database: RegPrecise 3
Biological process: Ornithine degradation
Regulator family: RF00518
Regulog: speF - Rhizobiales
Regulator type: RNA regulatory element
Size: 1 genes in 1 operons
Method: comparative genomics reconstruction; positions are relative to the first gene's start codon

Regulated operons:
- speF. Element: TGCTGCCCAAAGTCG... at -404 (score 292). Genes: speF (Atu3196): Ornithine decarboxylase (EC 4.1.1.17) / Arginine decarboxylase (EC 4.1.1.19).
